dependence of break induced replication on several distinct checkpoints
GO-CAM causal activity model. Organism: Saccharomyces cerevisiae S288C.
Gene products: ARP1, BFA1, BUB1, BUB2, BUB3, CBF1, CTI6, DOA1, DOT1, DOT6, EAF1, JNM1, MAD2, NUM1, NUP188, PHO85, RPD3, SAP30, SDC1, SLG1, SLT2, SNF12, SNF6, SNF8, SOK2, UME1, VAM7, VPS1, VPS20, VPS25, VPS28, VPS3, VPS4, VPS41

Activities:
1. activity of ARP1 [mutant phenotype: PMID 41398407]
   part of: double-strand break repair via break-induced replication [PMID 41398407]

2. activity of BUB1 [mutant phenotype: PMID 41398407]
   part of: double-strand break repair via break-induced replication [PMID 41398407]

3. activity of BUB3 [mutant phenotype: PMID 41398407]
   part of: double-strand break repair via break-induced replication [PMID 41398407]

4. activity of CBF1 [high throughput mutant phenotypic: PMID 41398407]
   part of: double-strand break repair via break-induced replication [PMID 41398407]

5. activity of CTI6 [mutant phenotype: PMID 41398407]
   part of: double-strand break repair via break-induced replication [PMID 41398407]

6. activity of DOA1 [mutant phenotype: PMID 41398407]
   part of: double-strand break repair via break-induced replication [PMID 41398407]

7. activity of EAF1 [mutant phenotype: PMID 41398407]
   part of: double-strand break repair via break-induced replication [PMID 41398407]

8. activity of JNM1 [mutant phenotype: PMID 41398407]
   part of: double-strand break repair via break-induced replication [PMID 41398407]

9. activity of NUM1 [mutant phenotype: PMID 41398407]
   part of: double-strand break repair via break-induced replication [PMID 41398407]

10. activity of NUP188 [mutant phenotype: PMID 41398407]
   part of: double-strand break repair via break-induced replication [PMID 41398407]

11. activity of UME1 [mutant phenotype: PMID 41398407]
   part of: double-strand break repair via break-induced replication [PMID 41398407]

12. activity of SOK2 [mutant phenotype: PMID 41398407]
   part of: double-strand break repair via break-induced replication [PMID 41398407]

13. activity of SLG1 [mutant phenotype: PMID 41398407]
   part of: double-strand break repair via break-induced replication [PMID 41398407]

14. activity of RPD3 [mutant phenotype: PMID 41398407]
   part of: double-strand break repair via break-induced replication [PMID 41398407]

15. activity of SNF8 [high throughput mutant phenotypic: PMID 41398407]
   part of: double-strand break repair via break-induced replication [PMID 41398407]

16. activity of SNF6 [mutant phenotype: PMID 41398407]
   part of: double-strand break repair via break-induced replication [PMID 41398407]

17. activity of SAP30 [mutant phenotype: PMID 41398407]
   part of: double-strand break repair via break-induced replication [PMID 41398407]

18. activity of VPS1 [high throughput mutant phenotypic: PMID 41398407]
   part of: double-strand break repair via break-induced replication [PMID 41398407]

19. activity of SLT2 [mutant phenotype: PMID 41398407]
   part of: double-strand break repair via break-induced replication [PMID 41398407]

20. activity of VPS3 [high throughput mutant phenotypic: PMID 41398407]
   part of: double-strand break repair via break-induced replication [PMID 41398407]

21. activity of VPS4 [high throughput mutant phenotypic: PMID 41398407]
   part of: double-strand break repair via break-induced replication [PMID 41398407]

22. activity of VPS20 [high throughput mutant phenotypic: PMID 41398407]
   part of: double-strand break repair via break-induced replication [PMID 41398407]

23. activity of VPS41 [high throughput mutant phenotypic: PMID 41398407]
   part of: double-strand break repair via break-induced replication [PMID 41398407]

24. activity of SDC1 [high throughput mutant phenotypic: PMID 41398407]
   part of: double-strand break repair via break-induced replication [PMID 41398407]

25. activity of SNF12 [mutant phenotype: PMID 41398407]
   part of: double-strand break repair via break-induced replication [PMID 41398407]

26. activity of VPS25 [high throughput mutant phenotypic: PMID 41398407]
   part of: double-strand break repair via break-induced replication [PMID 41398407]

27. activity of PHO85 [mutant phenotype: PMID 41398407]
   part of: double-strand break repair via break-induced replication [PMID 41398407]

28. activity of VAM7 [high throughput mutant phenotypic: PMID 41398407]
   part of: double-strand break repair via break-induced replication [PMID 41398407]

29. activity of VPS28 [high throughput mutant phenotypic: PMID 41398407]
   part of: double-strand break repair via break-induced replication [PMID 41398407]

30. activity of BFA1 [mutant phenotype: PMID 41398407]
   part of: double-strand break repair via break-induced replication [PMID 41398407]

31. activity of DOT1 [mutant phenotype: PMID 41398407]
   part of: double-strand break repair via break-induced replication [PMID 41398407]

32. activity of DOT6 [high throughput mutant phenotypic: PMID 41398407]
   part of: double-strand break repair via break-induced replication [PMID 41398407]

33. activity of BUB2 [mutant phenotype: PMID 41398407]
   part of: double-strand break repair via break-induced replication [PMID 41398407]

34. activity of MAD2 [mutant phenotype: PMID 41398407]
   part of: double-strand break repair via break-induced replication [PMID 41398407]